Biosynthesis of secondary metabolites (part 2 of 29)
KEGG reference pathway map01110

Vinblastine biosynthesis, geissoschizine => vinblastine (module M00965):
5. Stemmadenine acetate <=> Precondylocarpine acetate. Reaction R13344: Stemmadenine acetate + Oxygen <=> Precondylocarpine acetate + Hydrogen peroxide [EC 1.21.3.11]. Catalysed by precondylocarpine acetate synthase (PAS, K27792).
6. Precondylocarpine acetate <=> Dihydroprecondylocarpine acetate. Reaction R13345: Dihydroprecondylocarpine acetate + NADP+ <=> Precondylocarpine acetate + NADPH + H+ [EC 1.3.1.128]. Catalysed by dihydroprecondylocarpine acetate synthase (DPAS, K27793).
7. Dihydroprecondylocarpine acetate => Dehydrosecodine. Reaction R13376: Dihydroprecondylocarpine acetate <=> Dehydrosecodine + Acetate [EC 1.3.1.128]. Enzyme: precondylocarpine acetate reductase.
8. Reaction R13346: Dehydrosecodine <=> Tabersonine [EC 5.5.1.38]. Catalysed by tabersonine synthase (TS, K27795).
9. Tabersonine <=> 16-Hydroxytabersonine. Reaction R05855: Tabersonine + [Reduced NADPH---hemoprotein reductase] + Oxygen <=> 16-Hydroxytabersonine + [Oxidized NADPH---hemoprotein reductase] + H2O [EC 1.14.14.103]. Catalysed by tabersonine 16-hydroxylase (CYP71D12, K12696).
10. 16-Hydroxytabersonine <=> 16-Methoxytabersonine. Reaction R05885: 16-Hydroxytabersonine + S-Adenosyl-L-methionine <=> 16-Methoxytabersonine + S-Adenosyl-L-homocysteine + H+ [EC 2.1.1.94]. Catalysed by tabersonine 16-O-methyltransferase (K21895).
11. 16-Methoxytabersonine <=> (3R)-3-Hydroxy-16-methoxy-1,2-didehydro-2,3-dihydrotabersonine. Reaction R11810: 16-Methoxytabersonine + [Reduced NADPH---hemoprotein reductase] + Oxygen <=> (3R)-3-Hydroxy-16-methoxy-1,2-didehydro-2,3-dihydrotabersonine + [Oxidized NADPH---hemoprotein reductase] + H2O [EC 1.14.14.50]. Catalysed by tabersonine 3-oxygenase (CYP71D1, K22365).
12. (3R)-3-Hydroxy-16-methoxy-1,2-didehydro-2,3-dihydrotabersonine <=> 16-Methoxy-2,3-dihydro-3-hydroxytabersonine. Reaction R11777: 16-Methoxy-2,3-dihydro-3-hydroxytabersonine + Acceptor <=> (3R)-3-Hydroxy-16-methoxy-1,2-didehydro-2,3-dihydrotabersonine + Reduced acceptor [EC 1.1.99.41]. Catalysed by 3-hydroxy-1,2-didehydro-2,3-dihydrotabersonine reductase (T3R, K22323).
13. 16-Methoxy-2,3-dihydro-3-hydroxytabersonine <=> Desacetoxyvindoline. Reaction R04013: S-Adenosyl-L-methionine + 16-Methoxy-2,3-dihydro-3-hydroxytabersonine <=> S-Adenosyl-L-homocysteine + Desacetoxyvindoline [EC 2.1.1.99]. Catalysed by 3-hydroxy-16-methoxy-2,3-dihydrotabersonine N-methyltransferase (NMT, K21896).
14. Desacetoxyvindoline <=> Deacetylvindoline. Reaction R05857: Desacetoxyvindoline + 2-Oxoglutarate + Oxygen <=> Deacetylvindoline + Succinate + CO2 [EC 1.14.11.20]. Catalysed by deacetoxyvindoline 4-hydroxylase (D4H, K12697).
15. Deacetylvindoline <=> Vindoline. Reaction R03230: Acetyl-CoA + Deacetylvindoline <=> CoA + Vindoline [EC 2.3.1.107]. Catalysed by deacetylvindoline O-acetyltransferase (DAT, K12698).
16. From the product of step 7: Reaction R13347: Dehydrosecodine <=> Catharanthine [EC 5.5.1.37]. Catalysed by catharanthine synthase (CS, K27794).
17. Reaction R05858: Vindoline + Catharanthine <=> 3',4'-Anhydrovinblastine. Catalysed by peroxidase PRX1 (PRX1, K27796).
18. Reaction R05859: 3',4'-Anhydrovinblastine <=> Vinblastine.

Jasmonic acid biosynthesis (module M00113):
1. (9Z,12Z,15Z)-Octadecatrienoic acid <=> 13(S)-HPOT. Reaction R07869: (9Z,12Z,15Z)-Octadecatrienoic acid + Oxygen <=> 13(S)-HPOT [EC 1.13.11.12]. Catalysed by lipoxygenase (LOX2S, K00454).
2. 13(S)-HPOT <=> (9Z,15Z)-(13S)-12,13-Epoxyoctadeca-9,11,15-trienoic acid. Reaction R07863: 13(S)-HPOT <=> (9Z,15Z)-(13S)-12,13-Epoxyoctadeca-9,11,15-trienoic acid + H2O [EC 4.2.1.92]. Catalysed by hydroperoxide dehydratase (AOS, CYP74A, K01723).
3. Reaction R03402: (9Z,15Z)-(13S)-12,13-Epoxyoctadeca-9,11,15-trienoic acid <=> (9S,13S,15Z)-12-Oxophyto-10,15-dienoate [EC 5.3.99.6]. Catalysed by allene oxide cyclase (AOC, K10525).
4. (9S,13S,15Z)-12-Oxophyto-10,15-dienoate <=> (9S,13S,15Z)-12-Oxo-10,11-dihydrophyto-15-enoate. Reaction R03401: (9S,13S,15Z)-12-Oxo-10,11-dihydrophyto-15-enoate + NADP+ <=> (9S,13S,15Z)-12-Oxophyto-10,15-dienoate + NADPH + H+ [EC 1.3.1.42]. Catalysed by 12-oxophytodienoic acid reductase (OPR, K05894).
5. (9S,13S,15Z)-12-Oxo-10,11-dihydrophyto-15-enoate <=> OPC8-CoA. Reaction R07887: ATP + (9S,13S,15Z)-12-Oxo-10,11-dihydrophyto-15-enoate + CoA <=> AMP + Diphosphate + OPC8-CoA [EC 6.2.1.-]. Catalysed by OPC-8:0 CoA ligase 1 (OPCL1, K10526).
6. OPC8-CoA <=> trans-2-Enoyl-OPC8-CoA. Reaction R07888: OPC8-CoA + FAD <=> trans-2-Enoyl-OPC8-CoA + FADH2 [EC 1.3.3.6]. Catalysed by acyl-CoA oxidase (ACOX1_3, POX1, K00232).
7. trans-2-Enoyl-OPC8-CoA <=> 3-Oxo-OPC8-CoA. Reaction R07889: 3-Hydroxy-OPC8-CoA <=> trans-2-Enoyl-OPC8-CoA + H2O [EC 4.2.1.17, 4.2.1.74]. Catalysed by enoyl-CoA hydratase/3-hydroxyacyl-CoA dehydrogenase (MFP2, K10527). Alternatively: Reaction R07890: 3-Hydroxy-OPC8-CoA + NAD+ <=> 3-Oxo-OPC8-CoA + NADH + H+ [EC 1.1.1.211, 1.1.1.35]. Catalysed by enoyl-CoA hydratase/3-hydroxyacyl-CoA dehydrogenase (MFP2, K10527).
8. 3-Oxo-OPC8-CoA <=> OPC6-CoA. Reaction R07891: OPC6-CoA + Acetyl-CoA <=> CoA + 3-Oxo-OPC8-CoA [EC 2.3.1.16]. Catalysed by acetyl-CoA acyltransferase (fadA, fadI, K00632); acetyl-CoA acyltransferase 1 (ACAA1, POT1, K07513).
9. OPC6-CoA <=> trans-2-Enoyl-OPC6-CoA. Reaction R07892: OPC6-CoA + FAD <=> trans-2-Enoyl-OPC6-CoA + FADH2 [EC 1.3.3.6]. Catalysed by acyl-CoA oxidase (ACOX1_3, POX1, K00232).
10. trans-2-Enoyl-OPC6-CoA <=> 3-Oxo-OPC6-CoA. Reaction R07893: 3-Hydroxy-OPC6-CoA <=> trans-2-Enoyl-OPC6-CoA + H2O [EC 4.2.1.17, 4.2.1.74]. Catalysed by enoyl-CoA hydratase/3-hydroxyacyl-CoA dehydrogenase (MFP2, K10527). Alternatively: Reaction R07894: 3-Hydroxy-OPC6-CoA + NAD+ <=> 3-Oxo-OPC6-CoA + NADH + H+ [EC 1.1.1.211, 1.1.1.35]. Catalysed by enoyl-CoA hydratase/3-hydroxyacyl-CoA dehydrogenase (MFP2, K10527).
11. 3-Oxo-OPC6-CoA <=> OPC4-CoA. Reaction R07895: OPC4-CoA + Acetyl-CoA <=> CoA + 3-Oxo-OPC6-CoA [EC 2.3.1.16]. Catalysed by acetyl-CoA acyltransferase (fadA, fadI, K00632); acetyl-CoA acyltransferase 1 (ACAA1, POT1, K07513).
12. OPC4-CoA <=> trans-2-Enoyl-OPC4-CoA. Reaction R07896: OPC4-CoA + FAD <=> trans-2-Enoyl-OPC4-CoA + FADH2 [EC 1.3.3.6]. Catalysed by acyl-CoA oxidase (ACOX1_3, POX1, K00232).
13. trans-2-Enoyl-OPC4-CoA <=> 3-Oxo-OPC4-CoA. Reaction R07897: 3-Hydroxy-OPC4-CoA <=> trans-2-Enoyl-OPC4-CoA + H2O [EC 4.2.1.17, 4.2.1.74]. Catalysed by enoyl-CoA hydratase/3-hydroxyacyl-CoA dehydrogenase (MFP2, K10527). Alternatively: Reaction R07898: 3-Hydroxy-OPC4-CoA + NAD+ <=> 3-Oxo-OPC4-CoA + NADH + H+ [EC 1.1.1.211, 1.1.1.35]. Catalysed by enoyl-CoA hydratase/3-hydroxyacyl-CoA dehydrogenase (MFP2, K10527).
14. 3-Oxo-OPC4-CoA <=> (+)-7-Isojasmonic acid CoA. Reaction R07899: (+)-7-Isojasmonic acid CoA + Acetyl-CoA <=> CoA + 3-Oxo-OPC4-CoA [EC 2.3.1.16]. Catalysed by acetyl-CoA acyltransferase (fadA, fadI, K00632); acetyl-CoA acyltransferase 1 (ACAA1, POT1, K07513).
15. (+)-7-Isojasmonic acid CoA => (+)-7-Isojasmonic acid. Reaction R07902: (+)-7-Isojasmonic acid CoA + H2O <=> CoA + (+)-7-Isojasmonic acid [EC 3.2.1.-].

Monolignol biosynthesis, phenylalanine/tyrosine => monolignol (module M00039):
1. L-Phenylalanine <=> trans-Cinnamate. Reaction R00697: L-Phenylalanine <=> trans-Cinnamate + Ammonia [EC 4.3.1.24, 4.3.1.25]. Catalysed by phenylalanine ammonia-lyase (PAL, K10775); phenylalanine/tyrosine ammonia-lyase (PTAL, K13064).
2. trans-Cinnamate <=> 4-Coumarate. Reaction R02253: trans-Cinnamate + [Reduced NADPH---hemoprotein reductase] + Oxygen <=> 4-Coumarate + [Oxidized NADPH---hemoprotein reductase] + H2O [EC 1.14.14.91]. Catalysed by trans-cinnamate 4-monooxygenase (CYP73A, K00487).
3. New starting compound: L-Tyrosine <=> 4-Coumarate. Reaction R00737: L-Tyrosine <=> 4-Coumarate + Ammonia [EC 4.3.1.23, 4.3.1.25]. Catalysed by phenylalanine/tyrosine ammonia-lyase (PTAL, K13064).
4. 4-Coumarate <=> p-Coumaroyl-CoA. Reaction R01616: ATP + 4-Coumarate + CoA <=> AMP + Diphosphate + p-Coumaroyl-CoA [EC 6.2.1.12]. Catalysed by 4-coumarate--CoA ligase (K01904).
5. p-Coumaroyl-CoA <=> 4-Hydroxycinnamyl aldehyde. Reaction R01615: 4-Hydroxycinnamyl aldehyde + CoA + NADP+ <=> p-Coumaroyl-CoA + NADPH + H+ [EC 1.2.1.44]. Catalysed by cinnamoyl-CoA reductase (CCR, K09753).
6. 4-Hydroxycinnamyl aldehyde <=> 4-Coumaryl alcohol. Reaction R07437: 4-Hydroxycinnamyl aldehyde + NADPH + H+ <=> 4-Coumaryl alcohol + NADP+ [EC 1.1.1.195]. Catalysed by cinnamyl-alcohol dehydrogenase (CAD, K00083); cinnamyl-alcohol dehydrogenase (K22395).
7. From the product of step 4: p-Coumaroyl-CoA <=> 4-Coumaroylshikimate. Reaction R02416: p-Coumaroyl-CoA + Shikimate <=> CoA + 4-Coumaroylshikimate [EC 2.3.1.133]. Catalysed by shikimate O-hydroxycinnamoyltransferase (HCT, K13065).
8. 4-Coumaroylshikimate <=> 5-O-Caffeoylshikimic acid. Reaction R06582: 4-Coumaroylshikimate + [Reduced NADPH---hemoprotein reductase] + Oxygen <=> 5-O-Caffeoylshikimic acid + [Oxidized NADPH---hemoprotein reductase] + H2O [EC 1.14.14.96]. Catalysed by 5-O-(4-coumaroyl)-D-quinate 3'-monooxygenase (CYP98A, C3'H, K09754).
9. 5-O-Caffeoylshikimic acid <=> Caffeoyl-CoA. Reaction R07433: 5-O-Caffeoylshikimic acid + CoA <=> Caffeoyl-CoA + Shikimate [EC 2.3.1.133]. Catalysed by shikimate O-hydroxycinnamoyltransferase (HCT, K13065).
10. Caffeoyl-CoA <=> Feruloyl-CoA. Reaction R01942: S-Adenosyl-L-methionine + Caffeoyl-CoA <=> S-Adenosyl-L-homocysteine + Feruloyl-CoA [EC 2.1.1.104]. Catalysed by caffeoyl-CoA O-methyltransferase (K00588).
11. Feruloyl-CoA <=> Coniferyl aldehyde. Reaction R02193: Coniferyl aldehyde + CoA + NADP+ <=> Feruloyl-CoA + NADPH + H+ [EC 1.2.1.44]. Catalysed by cinnamoyl-CoA reductase (CCR, K09753).
12. Coniferyl aldehyde <=> Coniferyl alcohol. Reaction R02593: Coniferyl alcohol + NADP+ <=> Coniferyl aldehyde + NADPH + H+ [EC 1.1.1.194, 1.1.1.195]. Catalysed by cinnamyl-alcohol dehydrogenase (CAD, K00083); cinnamyl-alcohol dehydrogenase (K22395).
13. From the product of step 11: Coniferyl aldehyde <=> 5-Hydroxyconiferaldehyde. Reaction R06572: Coniferyl aldehyde + NADPH + H+ + Oxygen <=> 5-Hydroxyconiferaldehyde + NADP+ + H2O [EC 1.14.13.-]. Catalysed by ferulate-5-hydroxylase (CYP84A, F5H, K09755).
14. 5-Hydroxyconiferaldehyde <=> Sinapoyl aldehyde. Reaction R06576: 5-Hydroxyconiferaldehyde + S-Adenosyl-L-methionine <=> Sinapoyl aldehyde + S-Adenosyl-L-homocysteine [EC 2.1.1.68]. Catalysed by caffeic acid 3-O-methyltransferase / acetylserotonin O-methyltransferase / flavone 3'-O-methyltransferase (COMT, K13066).
15. Sinapoyl aldehyde <=> Sinapyl alcohol. Reaction R03918: Sinapyl alcohol + NADP+ <=> Sinapoyl aldehyde + NADPH + H+ [EC 1.1.1.195]. Catalysed by cinnamyl-alcohol dehydrogenase (CAD, K00083); cinnamyl-alcohol dehydrogenase (K22395).

Gibberellin A1 biosynthesis, GGPP => GA1 (module M00929):
1. Reaction R02068: Geranylgeranyl diphosphate <=> ent-Copalyl diphosphate [EC 5.5.1.13]. Catalysed by ent-copalyl diphosphate synthase (K04120); ent-copalyl diphosphate/ent-kaurene synthase (CPS-KS, K20657); ent-copalyl diphosphate/ent-kaurene/ent-beyerene synthase (CPS-KS, K27636).
2. ent-Copalyl diphosphate <=> ent-Kaurene. Reaction R05092: ent-Copalyl diphosphate <=> ent-Kaurene + Diphosphate [EC 4.2.3.19]. Catalysed by ent-kaurene synthase (K04121); ent-copalyl diphosphate/ent-kaurene synthase (CPS-KS, K20657); ent-copalyl diphosphate/ent-kaurene/ent-beyerene synthase (CPS-KS, K27636).
3. ent-Kaurene <=> Kaur-16-en-18-ol. Reaction R06291: ent-Kaurene + [Reduced NADPH---hemoprotein reductase] + Oxygen <=> Kaur-16-en-18-ol + [Oxidized NADPH---hemoprotein reductase] + H2O [EC 1.14.14.86]. Catalysed by ent-kaurene oxidase (GA3, CYP701, K04122); ent-kaurene oxidase (CYP503, K21292).
4. Kaur-16-en-18-ol <=> Kaur-16-en-18-al. Reaction R06292: Kaur-16-en-18-ol + [Reduced NADPH---hemoprotein reductase] + Oxygen <=> Kaur-16-en-18-al + [Oxidized NADPH---hemoprotein reductase] + 2 H2O [EC 1.14.14.86]. Catalysed by ent-kaurene oxidase (GA3, CYP701, K04122); ent-kaurene oxidase (CYP503, K21292).
5. Kaur-16-en-18-al <=> Kaur-16-en-18-oic acid. Reaction R06293: Kaur-16-en-18-al + [Reduced NADPH---hemoprotein reductase] + Oxygen <=> Kaur-16-en-18-oic acid + [Oxidized NADPH---hemoprotein reductase] + H2O [EC 1.14.14.86]. Catalysed by ent-kaurene oxidase (GA3, CYP701, K04122); ent-kaurene oxidase (CYP503, K21292).
6. Kaur-16-en-18-oic acid <=> ent-7alpha-Hydroxykaur-16-en-19-oic acid. Reaction R06294: Kaur-16-en-18-oic acid + [Reduced NADPH---hemoprotein reductase] + Oxygen <=> ent-7alpha-Hydroxykaur-16-en-19-oic acid + [Oxidized NADPH---hemoprotein reductase] + H2O [EC 1.14.14.107]. Catalysed by ent-kaurenoic acid monooxygenase (KAO, CYP88A, K04123); cytochrome P450 monooxygenase 1 (P450I, CYP68A, K12917).
7. ent-7alpha-Hydroxykaur-16-en-19-oic acid <=> Gibberellin A12 aldehyde. Reaction R06295: ent-7alpha-Hydroxykaur-16-en-19-oic acid + [Reduced NADPH---hemoprotein reductase] + Oxygen <=> Gibberellin A12 aldehyde + [Oxidized NADPH---hemoprotein reductase] + 2 H2O [EC 1.14.14.107]. Catalysed by ent-kaurenoic acid monooxygenase (KAO, CYP88A, K04123); cytochrome P450 monooxygenase 1 (P450I, CYP68A, K12917).
8. Reaction R06341: Gibberellin A12 aldehyde <=> Gibberellin A14 aldehyde. Catalysed by cytochrome P450 monooxygenase 1 (P450I, CYP68A, K12917).
9. Reaction R06339: Gibberellin A14 aldehyde <=> Gibberellin A14. Catalysed by cytochrome P450 monooxygenase 1 (P450I, CYP68A, K12917).
10. Reaction R06324: Gibberellin A14 <=> Gibberellin A37 open lactone. Catalysed by cytochrome P450 monooxygenase 2 (P450II, CYP68B, K12918).
11. Reaction R06325: Gibberellin A37 open lactone <=> Gibberellin A36. Catalysed by cytochrome P450 monooxygenase 2 (P450II, CYP68B, K12918).
12. Gibberellin A36 <=> Gibberellin A4. Reaction R06327: Gibberellin A36 <=> Gibberellin A4 + CO2. Catalysed by cytochrome P450 monooxygenase 2 (P450II, CYP68B, K12918).
13. Reaction R06619: Gibberellin A4 <=> Gibberellin A1. Catalysed by cytochrome P450 monooxygenase 3 (P450III, CYP69A, K12919).

Noscapine biosynthesis, (S)-reticuline => noscapine (module M00946):
1. (S)-Reticuline <=> (S)-Scoulerine. Reaction R03831: (S)-Reticuline + Oxygen <=> (S)-Scoulerine + Hydrogen peroxide [EC 1.21.3.3]. Catalysed by reticuline oxidase (BBE1, K00307).
2. (S)-Scoulerine <=> Isocorypalmine. Reaction R03835: S-Adenosyl-L-methionine + (S)-Scoulerine <=> S-Adenosyl-L-homocysteine + Isocorypalmine [EC 2.1.1.117]. Catalysed by (S)-scoulerine 9-O-methyltransferase (SMT, K13397).
3. Isocorypalmine <=> (S)-Canadine. Reaction R04400: Isocorypalmine + [Reduced NADPH---hemoprotein reductase] + Oxygen <=> (S)-Canadine + [Oxidized NADPH---hemoprotein reductase] + 2 H2O [EC 1.14.19.68]. Catalysed by (S)-stylopine/(S)-canadine/(S)-nandinine synthase (CYP719A1_2_3_13, K13395).
4. (S)-Canadine <=> (S)-cis-N-Methylcanadine. Reaction R08789: S-Adenosyl-L-methionine + (S)-Canadine <=> S-Adenosyl-L-homocysteine + (S)-cis-N-Methylcanadine [EC 2.1.1.122]. Catalysed by (S)-tetrahydroprotoberberine N-methyltransferase (K13396).
5. (S)-cis-N-Methylcanadine <=> (S)-1-Hydroxy-cis-N-methylcanadine. Reaction R11687: (S)-cis-N-Methylcanadine + [Reduced NADPH---hemoprotein reductase] + Oxygen <=> (S)-1-Hydroxy-cis-N-methylcanadine + [Oxidized NADPH---hemoprotein reductase] + H2O [EC 1.14.14.166]. Catalysed by (S)-N-methylcanadine 1-hydroxylase (CYP82Y1, K20621).
6. (S)-1-Hydroxy-cis-N-methylcanadine <=> (13S,14R)-1,13-Dihydroxy-cis-N-methylcanadine. Reaction R11688: (S)-1-Hydroxy-cis-N-methylcanadine + [Reduced NADPH---hemoprotein reductase] + Oxygen <=> (13S,14R)-1,13-Dihydroxy-cis-N-methylcanadine + [Oxidized NADPH---hemoprotein reductase] + H2O [EC 1.14.14.163]. Catalysed by (S)-1-hydroxy-N-methylcanadine 13-hydroxylase (CYP82X2, K22094).
7. (13S,14R)-1,13-Dihydroxy-cis-N-methylcanadine <=> (13S,14R)-13-O-Acetyl-1-hydroxy-cis-N-methylcanadine. Reaction R11689: (13S,14R)-1,13-Dihydroxy-cis-N-methylcanadine + Acetyl-CoA <=> (13S,14R)-13-O-Acetyl-1-hydroxy-cis-N-methylcanadine + CoA [EC 2.3.1.285]. Catalysed by (13S,14R)-1,13-dihydroxy-N-methylcandine 13-O-acetyltransferase (AT1, K22095).
8. (13S,14R)-13-O-Acetyl-1-hydroxy-cis-N-methylcanadine <=> (13S,14R)-13-O-Acetyl-1,8-dihydroxy-cis-N-methylcanadine. Reaction R11690: (13S,14R)-13-O-Acetyl-1-hydroxy-cis-N-methylcanadine + [Reduced NADPH---hemoprotein reductase] + Oxygen <=> (13S,14R)-13-O-Acetyl-1,8-dihydroxy-cis-N-methylcanadine + [Oxidized NADPH---hemoprotein reductase] + H2O [EC 1.14.14.167]. Catalysed by (13S,14R)-13-O-acetyl-1-hydroxy-N-methylcanadine 8-hydroxylase (CYP82X1, K22096).
9. (13S,14R)-13-O-Acetyl-1,8-dihydroxy-cis-N-methylcanadine => 4'-O-Desmethyl-3-O-acetylpapaveroxine. Reaction R11691: (13S,14R)-13-O-Acetyl-1,8-dihydroxy-cis-N-methylcanadine <=> 4'-O-Desmethyl-3-O-acetylpapaveroxine + H+. Non-enzymatic.
10. 4'-O-Desmethyl-3-O-acetylpapaveroxine <=> 3-O-Acetylpapaveroxine. Reaction R11692: 4'-O-Desmethyl-3-O-acetylpapaveroxine + S-Adenosyl-L-methionine <=> 3-O-Acetylpapaveroxine + S-Adenosyl-L-homocysteine [EC 2.1.1.352, 2.1.1.-]. Catalysed by 3-O-acetyl-4'-O-demethylpapaveroxine 4'-O-methyltransferase subunit OMT2 (OMT2, K23157); 3-O-acetyl-4'-O-demethylpapaveroxine 4'-O-methyltransferase subunit OMT3 (OMT3, K23158).
11. 3-O-Acetylpapaveroxine <=> Papaveroxine. Reaction R11693: 3-O-Acetylpapaveroxine + H2O <=> Papaveroxine + Acetate [EC 3.1.1.105]. Catalysed by 3-O-acetylpapaveroxine carboxylesterase (CXE1, K22097).
12. Reaction R10018: Papaveroxine <=> Narcotine hemiacetal. Non-enzymatic.
13. Narcotine hemiacetal <=> alpha-Narcotine. Reaction R10020: Narcotine hemiacetal + NAD+ <=> alpha-Narcotine + NADH + H+ [EC 1.1.1.415]. Catalysed by noscapine synthase (SDR1, NOS, K22098).

Tocopherol/tocotorienol biosynthesis, homogentisate + phytyl/geranylgeranyl-PP => tocopherol/tocotorienol (module M00112):
1. Phytyl diphosphate + Homogentisate <=> 2-Methyl-6-phytylquinol. Reaction R07500: Phytyl diphosphate + Homogentisate <=> 2-Methyl-6-phytylquinol + Diphosphate + CO2 [EC 2.5.1.115]. Catalysed by homogentisate phytyltransferase / homogentisate geranylgeranyltransferase (HPT, HGGT, K09833).
2. 2-Methyl-6-phytylquinol <=> 2,3-Dimethyl-5-phytylquinol. Reaction R07501: 2-Methyl-6-phytylquinol + S-Adenosyl-L-methionine <=> 2,3-Dimethyl-5-phytylquinol + S-Adenosyl-L-homocysteine [EC 2.1.1.295]. Catalysed by MPBQ/MSBQ methyltransferase (VTE3, APG1, K12502); MPBQ/MSBQ methyltransferase (K18534).
3. Reaction R07502: 2,3-Dimethyl-5-phytylquinol <=> gamma-Tocopherol [EC 5.5.1.24]. Catalysed by tocopherol cyclase (VTE1, SXD1, K09834).
4. gamma-Tocopherol <=> alpha-Tocopherol. Reaction R07236: S-Adenosyl-L-methionine + gamma-Tocopherol <=> S-Adenosyl-L-homocysteine + alpha-Tocopherol [EC 2.1.1.95]. Catalysed by tocopherol O-methyltransferase (K05928).
5. From the product of step 1: Reaction R07503: 2-Methyl-6-phytylquinol <=> delta-Tocopherol [EC 5.5.1.24]. Catalysed by tocopherol cyclase (VTE1, SXD1, K09834).
6. delta-Tocopherol <=> beta-Tocopherol. Reaction R07504: delta-Tocopherol + S-Adenosyl-L-methionine <=> beta-Tocopherol + S-Adenosyl-L-homocysteine [EC 2.1.1.95]. Catalysed by tocopherol O-methyltransferase (K05928).
7. From the substrate of step 1: Geranylgeranyl diphosphate + Homogentisate <=> 6-Geranylgeranyl-2-methylbenzene-1,4-diol. Reaction R10708: Geranylgeranyl diphosphate + Homogentisate <=> Diphosphate + 6-Geranylgeranyl-2-methylbenzene-1,4-diol + CO2 [EC 2.5.1.116]. Catalysed by homogentisate phytyltransferase / homogentisate geranylgeranyltransferase (HPT, HGGT, K09833).
8. 6-Geranylgeranyl-2-methylbenzene-1,4-diol <=> 6-Geranylgeranyl-2,3-dimethylbenzene-1,4-diol. Reaction R10710: S-Adenosyl-L-methionine + 6-Geranylgeranyl-2-methylbenzene-1,4-diol <=> S-Adenosyl-L-homocysteine + 6-Geranylgeranyl-2,3-dimethylbenzene-1,4-diol [EC 2.1.1.295]. Catalysed by MPBQ/MSBQ methyltransferase (VTE3, APG1, K12502); MPBQ/MSBQ methyltransferase (K18534).
9. 6-Geranylgeranyl-2,3-dimethylbenzene-1,4-diol <=> gamma-Tocotrienol. Reaction R10624: gamma-Tocotrienol <=> 6-Geranylgeranyl-2,3-dimethylbenzene-1,4-diol [EC 5.5.1.24]. Catalysed by tocopherol cyclase (VTE1, SXD1, K09834).
10. gamma-Tocotrienol <=> alpha-Tocotrienol. Reaction R10491: S-Adenosyl-L-methionine + gamma-Tocotrienol <=> S-Adenosyl-L-homocysteine + alpha-Tocotrienol [EC 2.1.1.95]. Catalysed by tocopherol O-methyltransferase (K05928).
11. From the product of step 7: 6-Geranylgeranyl-2-methylbenzene-1,4-diol <=> delta-Tocotrienol. Reaction R10623: delta-Tocotrienol <=> 6-Geranylgeranyl-2-methylbenzene-1,4-diol [EC 5.5.1.24]. Catalysed by tocopherol cyclase (VTE1, SXD1, K09834).
12. delta-Tocotrienol <=> beta-Tocotrienol. Reaction R10492: S-Adenosyl-L-methionine + delta-Tocotrienol <=> S-Adenosyl-L-homocysteine + beta-Tocotrienol [EC 2.1.1.95]. Catalysed by tocopherol O-methyltransferase (K05928).

Lycopene biosynthesis, geranylgeranyl-PP => lycopene (module M00097):
1. Geranylgeranyl diphosphate <=> Prephytoene diphosphate. Reaction R02065: 2 Geranylgeranyl diphosphate <=> Diphosphate + Prephytoene diphosphate [EC 2.5.1.148, 2.5.1.32]. Catalysed by 15-cis-phytoene synthase (crtB, K02291); 15-cis-phytoene synthase / lycopene beta-cyclase (AL2, K17841).
2. Prephytoene diphosphate <=> 15-cis-Phytoene. Reaction R04218: Prephytoene diphosphate <=> Diphosphate + 15-cis-Phytoene [EC 2.5.1.32]. Catalysed by 15-cis-phytoene synthase (crtB, K02291); 15-cis-phytoene synthase / lycopene beta-cyclase (AL2, K17841).
3. 15-cis-Phytoene <=> 15,9'-dicis-Phytofluene. Reaction R09653: 15-cis-Phytoene + Plastoquinone <=> 15,9'-dicis-Phytofluene + Plastoquinol [EC 1.3.5.5]. Catalysed by 15-cis-phytoene desaturase (PDS, crtP, K02293).
4. 15,9'-dicis-Phytofluene <=> 9,15,9'-tricis-zeta-Carotene. Reaction R09654: 15,9'-dicis-Phytofluene + Plastoquinone <=> 9,15,9'-tricis-zeta-Carotene + Plastoquinol [EC 1.3.5.5]. Catalysed by 15-cis-phytoene desaturase (PDS, crtP, K02293).
5. Reaction R09655: 9,15,9'-tricis-zeta-Carotene <=> 9,9'-dicis-zeta-Carotene [EC 5.2.1.12]. Catalysed by zeta-carotene isomerase (Z-ISO, K15744).
6. 9,9'-dicis-zeta-Carotene <=> 7,9,9'-tricis-Neurosporene. Reaction R09656: 9,9'-dicis-zeta-Carotene + Quinone <=> 7,9,9'-tricis-Neurosporene + Hydroquinone [EC 1.3.5.6]. Catalysed by zeta-carotene desaturase (ZDS, crtQ, K00514).
7. 7,9,9'-tricis-Neurosporene <=> 7,9,7',9'-tetracis-Lycopene. Reaction R09658: 7,9,9'-tricis-Neurosporene + Quinone <=> 7,9,7',9'-tetracis-Lycopene + Hydroquinone [EC 1.3.5.6]. Catalysed by zeta-carotene desaturase (ZDS, crtQ, K00514).
8. Reaction R07512: 7,9,7',9'-tetracis-Lycopene <=> Lycopene [EC 5.2.1.13]. Catalysed by prolycopene isomerase (crtISO, crtH, K09835).
9. From the product of step 2: 15-cis-Phytoene <=> all-trans-Phytofluene. Reaction R09692: 15-cis-Phytoene + Acceptor <=> all-trans-Phytofluene + Reduced acceptor [EC 1.3.99.28, 1.3.99.29, 1.3.99.30, 1.3.99.31]. Catalysed by phytoene desaturase (crtI, K10027); phytoene desaturase (3,4-didehydrolycopene-forming) (AL1, K15745).
10. all-trans-Phytofluene <=> all-trans-zeta-Carotene. Reaction R04787: all-trans-Phytofluene + Acceptor <=> all-trans-zeta-Carotene + Reduced acceptor [EC 1.3.5.5, 1.3.99.28, 1.3.99.29, 1.3.99.30, 1.3.99.31]. Catalysed by 15-cis-phytoene desaturase (PDS, crtP, K02293); phytoene desaturase (crtI, K10027); phytoene desaturase (3,4-didehydrolycopene-forming) (AL1, K15745).
11. all-trans-zeta-Carotene <=> all-trans-Neurosporene. Reaction R04798: all-trans-zeta-Carotene + Reduced acceptor + Oxygen <=> all-trans-Neurosporene + 2 H2O + Acceptor [EC 1.3.5.6, 1.3.99.26, 1.3.99.28, 1.3.99.30, 1.3.99.31]. Catalysed by zeta-carotene desaturase (ZDS, crtQ, K00514); phytoene desaturase (crtI, K10027); phytoene desaturase (3,4-didehydrolycopene-forming) (AL1, K15745).
12. all-trans-Neurosporene <=> Lycopene. Reaction R04800: all-trans-Neurosporene + Reduced acceptor + Oxygen <=> Lycopene + Acceptor + 2 H2O [EC 1.3.5.6, 1.3.99.26, 1.3.99.30, 1.3.99.31]. Catalysed by zeta-carotene desaturase (ZDS, crtQ, K00514); phytoene desaturase (crtI, K10027); phytoene desaturase (3,4-didehydrolycopene-forming) (AL1, K15745).
